Compound: Cassythine
KEGG compound C09380
Also called: Cassyfiline

[Properties]
  Formula: C19H19NO5
  Exact mass: 341.1263
  Mol weight: 341.36

[Classification]
  Phytochemical compounds > Alkaloids > Alkaloids derived from tyrosine > Isoquinoline alkaloids

[Cross-references]
  CAS: 4030-51-7
  PubChem: 11571
  ChEBI: 3458
  KNApSAcK: C00001833
  NIKKAJI: J884.418F
